Curated chemical-gene interactions, Comparative Toxicogenomics Database (part 4 of 6)
Organism: Homo sapiens

- benzyloxycarbonyl-isoleucyl-glutamyl-threonyl-aspartic acid fluoromethyl ketone inhibits the reaction [the compound results in increased cleavage of PRKDC protein] (PMID 12393500)
- PSMB5 gene mutant form results in decreased susceptibility to the compound (PMID 22216088)
- PSMB5 protein affects the susceptibility to the compound (PMID 22216088)
- the compound promotes the reaction [capillarisin results in decreased expression of PTGS2 protein] (PMID 24333736)
- [the compound co-treated with Butyrates] results in decreased expression of RAF1 protein (PMID 12893773)
- [the compound co-treated with Panobinostat] results in decreased expression of RAF1 protein (PMID 18445700)
- [the compound co-treated with Vorinostat] results in decreased expression of RAF1 protein (PMID 12893773)
- [the compound co-treated with Butyrates] results in increased degradation of RB1 protein (PMID 12893773)
- [the compound co-treated with Vorinostat] results in increased degradation of RB1 protein (PMID 12893773)
- RB1 mutant form results in increased susceptibility to the compound (PMID 25522274)
- [the compound co-treated with Arsenic Trioxide] results in decreased activity of RELA protein (PMID 20471514)
- [the compound co-treated with Doxorubicin] results in decreased phosphorylation of RELA protein (PMID 33775688)
- [the compound co-treated with trichostatin A] results in decreased expression of and results in decreased activity of RELA protein (PMID 16904634)
- [the compound co-treated with trichostatin A] results in decreased expression of RELA protein (PMID 16904634)
- the compound inhibits the reaction [belinostat results in increased acetylation of RELA protein] (PMID 18223231)
- the compound inhibits the reaction [romidepsin results in increased acetylation of RELA protein] (PMID 18223231)
- the compound inhibits the reaction [TNF protein affects the localization of RELA protein] (PMID 34861246)
- the compound promotes the reaction [Fenretinide inhibits the reaction [TNF protein results in increased activity of RELA protein]] (PMID 16230421)
- RHOBTB2 gene SNP results in increased susceptibility to the compound (PMID 20864405)
- the compound inhibits the reaction [Thalidomide results in increased degradation of and results in decreased expression of SALL4 protein] (PMID 30067223)
- [Irinotecan co-treated with the compound] results in decreased expression of SFN protein (PMID 16373703)
- [Arsenic Trioxide co-treated with the compound] results in decreased expression of SHC1 mRNA (PMID 25913414)
- Cisplatin promotes the reaction [the compound results in decreased expression of SKP2 protein] (PMID 19636294)
- the compound inhibits the reaction [Cisplatin results in decreased expression of SLC31A1 protein] (PMID 19147760)
- [the compound inhibits the reaction [Cisplatin results in decreased expression of SLC31A1 protein]] which results in increased uptake of Cisplatin (PMID 19147760)
- [the compound results in decreased degradation of SLC31A1 protein] which results in increased uptake of Platinum (PMID 24209693)
- [Dexamethasone co-treated with the compound] results in decreased expression of SOD2 mRNA (PMID 23063726)
- SOD2 gene SNP results in increased susceptibility to the compound (PMID 20864405)
- SOX8 gene SNP results in increased susceptibility to the compound (PMID 20864405)
- [alvocidib co-treated with the compound] results in decreased phosphorylation of and results in decreased activity of STAT3 protein (PMID 15039284)
- the compound promotes the reaction [Capsaicin results in decreased phosphorylation of and results in decreased activity of STAT3 protein] (PMID 17505005)
- the compound promotes the reaction [Curcumin results in decreased phosphorylation of STAT3 protein] (PMID 19383353)
- the compound results in increased expression of and results in increased phosphorylation of STAT3 protein (PMID 24627483)
- [Resveratrol co-treated with the compound] results in decreased phosphorylation of STAT3 protein (PMID 17164350)
- the compound inhibits the reaction [2-chloroethyl ethyl sulfide results in decreased expression of and results in decreased phosphorylation of STK11 protein] (PMID 37481222)
- the compound inhibits the reaction [geldanamycin results in decreased expression of and results in decreased phosphorylation of STK11 protein] (PMID 37481222)
- the compound results in increased activity of and results in increased localization of STK4 protein (PMID 16778179)
- leptomycin B promotes the reaction [the compound results in increased activity of STK4 protein] (PMID 16778179)
- STK4 protein results in increased susceptibility to the compound (PMID 16778179)
- STK4 results in increased susceptibility to the compound (PMID 16778179)
- the compound results in decreased expression of and results in decreased activity of TERT protein (PMID 36401358)
- TERT protein inhibits the reaction [the compound results in decreased activity of TERT protein] (PMID 36401358)
- TERT protein inhibits the reaction [the compound results in decreased expression of TINF2 mRNA] (PMID 36401358)
- the compound binds to and results in decreased activity of THRA protein (PMID 25752796)
- the compound promotes the reaction [Arsenic Trioxide results in increased expression of TICAM2 mRNA] (PMID 20471514)
- the compound inhibits the reaction [Arsenic Trioxide results in decreased expression of TLR2 mRNA] (PMID 20471514)
- [Arsenic Trioxide co-treated with the compound] results in increased expression of TNF protein (PMID 20471514)
- [the compound co-treated with Arsenic Trioxide] results in increased expression of TNFRSF10A protein (PMID 24377552)
- [the compound results in increased localization of TNFRSF10A protein] promotes the reaction [the compound results in increased susceptibility to and results in increased activity of TNFSF10 protein] (PMID 17326159)
- Brefeldin A inhibits the reaction [the compound results in increased localization of TNFRSF10A protein] (PMID 17326159)
- [the compound co-treated with Arsenic Trioxide] results in increased expression of TNFRSF10B protein (PMID 24377552)
- the compound promotes the reaction [Arsenic Trioxide results in increased activity of TNFRSF10B] (PMID 20471514)
- the compound results in decreased degradation of and results in increased ubiquitination of TNFRSF10B protein (PMID 12902978)
- [the compound results in increased localization of TNFRSF10B protein] promotes the reaction [the compound results in increased susceptibility to and results in increased activity of TNFSF10 protein] (PMID 17326159)
- Brefeldin A inhibits the reaction [the compound results in increased localization of TNFRSF10B protein] (PMID 17326159)
- TNFRSF10B protein results in increased susceptibility to the compound (PMID 17510429)
- TNFRSF10B results in increased susceptibility to the compound (PMID 17510429)
- [Arsenic Trioxide co-treated with the compound] results in increased expression of TNFSF10 mRNA (PMID 20471514)
- the compound promotes the reaction [TNFSF10 protein results in increased cleavage of XIAP protein] (PMID 19100720)
- the compound results in increased susceptibility to and results in increased activity of TNFSF10 protein (PMID 17326159)
- Brefeldin A affects the reaction [the compound results in increased susceptibility to and results in increased activity of TNFSF10 protein] (PMID 17326159)
- TNFSF10 protein promotes the reaction [the compound results in increased cleavage of XIAP protein] (PMID 19100720)
- benzyloxycarbonyl-isoleucyl-glutamyl-threonyl-aspartic acid fluoromethyl ketone inhibits the reaction [the compound results in increased phosphorylation of TP53 protein] (PMID 12393500)
- the compound results in increased phosphorylation of and results in increased localization of TP53 protein (PMID 12393500)
- Caffeine inhibits the reaction [the compound results in increased phosphorylation of TP53 protein] (PMID 12393500)
- [Irinotecan co-treated with the compound] results in increased ubiquitination of TP53 protein (PMID 16373703)
- SCIO-469 promotes the reaction [the compound results in increased expression of TP53 protein] (PMID 16617327)
- TP53 protein affects the susceptibility to [Irinotecan co-treated with the compound] (PMID 16373703)
- [Vorinostat co-treated with the compound] results in increased expression of TP53 protein (PMID 17351739)
- 1,3-dihydroxy-4,4,5,5-tetramethyl-2-(4-carboxyphenyl)tetrahydroimidazole inhibits the reaction [[Chloroquine co-treated with the compound] results in increased expression of TRIB3 protein] (PMID 30482226)
- Betulinic Acid inhibits the reaction [the compound results in increased expression of TRIB3 protein] (PMID 30482226)
- Betulinic Acid inhibits the reaction [[Chloroquine co-treated with the compound] results in increased expression of TRIB3 protein] (PMID 30482226)
- [the compound co-treated with Chloroquine] results in increased expression of TRIB3 protein (PMID 30482226)
- Doxorubicin promotes the reaction [[the compound co-treated with Chloroquine] results in increased expression of TRIB3 protein] (PMID 30482226)
- Doxorubicin promotes the reaction [the compound results in increased expression of TRIB3 protein] (PMID 30482226)
- Nitroprusside promotes the reaction [the compound results in increased expression of TRIB3 protein] (PMID 30482226)
- Nitroprusside promotes the reaction [[Chloroquine co-treated with the compound] results in increased expression of TRIB3 protein] (PMID 30482226)
- abexinostat promotes the reaction [the compound results in decreased expression of TXN2 mRNA] (PMID 19417023)
- abexinostat promotes the reaction [the compound results in decreased expression of TXNRD2 mRNA] (PMID 19417023)
- the compound promotes the reaction [Docetaxel results in decreased expression of VEGFA protein] (PMID 14749476)
- CGC 11093 promotes the reaction [the compound results in decreased expression of VEGFA protein] (PMID 18559525)
- [Curcumin co-treated with the compound] results in decreased expression of VEGFA protein (PMID 19372569)
- Docetaxel promotes the reaction [the compound results in decreased expression of VEGFA protein] (PMID 14749476)
- the compound inhibits the reaction [Brefeldin A results in increased activity of XBP1 protein] (PMID 18723477)
- [ricolinostat co-treated with the compound] results in increased expression of XBP1 protein alternative form (PMID 22262760)
- Acetylcysteine inhibits the reaction [[the compound co-treated with Butyrates] results in decreased expression of XIAP protein] (PMID 15173093)
- Acetylcysteine inhibits the reaction [[the compound co-treated with Vorinostat] results in decreased expression of XIAP protein] (PMID 15173093)
- Boc-D-FMK inhibits the reaction [[the compound co-treated with Butyrates] results in decreased expression of XIAP protein] (PMID 15173093)
- Boc-D-FMK inhibits the reaction [[the compound co-treated with Vorinostat] results in decreased expression of XIAP protein] (PMID 15173093)
- [the compound co-treated with Butyrates] results in decreased expression of XIAP protein (PMID 15173093)
- [[the compound co-treated with Butyrates] results in increased abundance of Reactive Oxygen Species] which results in decreased expression of XIAP protein (PMID 15173093)
- [the compound co-treated with Vorinostat] results in decreased expression of XIAP protein (PMID 15173093)
- [[the compound co-treated with Vorinostat] results in increased abundance of Reactive Oxygen Species] which results in decreased expression of XIAP protein (PMID 15173093)
- [romidepsin co-treated with the compound] results in decreased expression of XIAP protein (PMID 18223231)
- ZFAND2A protein results in decreased susceptibility to the compound (PMID 31540997)

Effects on cell and tissue processes:
- [the compound results in increased aggresome assembly] which results in increased aggresome, in Blood, Cell Line, Tumor (PMID 22262760)
- ricolinostat inhibits the reaction [[the compound results in increased aggresome assembly] which results in increased aggresome], in Blood, Cell Line, Tumor (PMID 22262760)
- [the compound co-treated with ricolinostat] results in increased alpha-tubulin acetylation, in Blood, Cell Line, Tumor (PMID 22262760)
- [the compound co-treated with Cisplatin] results in increased apoptotic DNA fragmentation, in Pancreas, Cell Line, Tumor (PMID 16357177)
- [the compound co-treated with Vorinostat] results in increased apoptotic DNA fragmentation, in Myeloid Cells, Cell Line, Tumor (PMID 18641367)
- the compound promotes the reaction [Thapsigargin results in increased apoptotic DNA fragmentation], in Pancreas, Cell Line, Tumor (PMID 16357177)
- the compound promotes the reaction [Tunicamycin results in increased apoptotic DNA fragmentation], in Pancreas, Cell Line, Tumor (PMID 16357177)
- the compound results in increased apoptotic DNA fragmentation, in Larynx, Cell Line, Tumor (PMID 15509775)
- the compound results in increased apoptotic DNA fragmentation, in Mouth, Cell Line, Tumor (PMID 15509775)
- the compound results in increased apoptotic DNA fragmentation, in Pancreas, Cell Line, Tumor (PMID 16357177, 20150630)
- the compound results in increased apoptotic DNA fragmentation, in Urinary Bladder, Cell Line, Tumor (PMID 17172406)
- the compound results in increased apoptotic DNA fragmentation, in Lung, Cell Line, Tumor (PMID 17510429)
- the compound results in increased apoptotic DNA fragmentation, in Monocytes, Cell Line, Tumor (PMID 18928586)
- the compound results in increased apoptotic DNA fragmentation, in Bronchi, Cell Line, Tumor (PMID 20150630)
- [the compound results in increased cleavage of CASP8 protein] affects the reaction [the compound results in increased apoptotic DNA fragmentation], in Lung, Cell Line, Tumor (PMID 17510429)
- CDKN1A mutant form inhibits the reaction [TNFSF10 protein promotes the reaction [the compound results in increased apoptotic DNA fragmentation]], in Urinary Bladder, Cell Line, Tumor (PMID 15930312)
- CDKN1A mutant form inhibits the reaction [TNFSF10 protein promotes the reaction [the compound results in increased apoptotic DNA fragmentation]], in Prostate, Cell Line, Tumor (PMID 15930312)
- pyrazolanthrone inhibits the reaction [the compound results in increased apoptotic DNA fragmentation], in Pancreas, Cell Line, Tumor (PMID 16357177)
- TNFRSF10B mutant form inhibits the reaction [TNFSF10 protein promotes the reaction [the compound results in increased apoptotic DNA fragmentation]], in Lung, Cell Line, Tumor (PMID 17510429)
- TNFSF10 protein promotes the reaction [the compound results in increased apoptotic DNA fragmentation], in Prostate, Cell Line, Tumor (PMID 15930312)
- TNFSF10 protein promotes the reaction [the compound results in increased apoptotic DNA fragmentation], in Urinary Bladder, Cell Line, Tumor (PMID 15930312)
- TNFSF10 protein promotes the reaction [the compound results in increased apoptotic DNA fragmentation], in Lung, Cell Line, Tumor (PMID 17510429)
- [Vorinostat co-treated with the compound] results in increased apoptotic DNA fragmentation, in Lung, Cell Line, Tumor (PMID 15514602)
- [1-(2-cyano-3,12-dioxooleana-1,9-dien-28-oyl) imidazole co-treated with the compound] inhibits the reaction [BCL2 protein results in decreased apoptotic process], in Blood, Cell Line, Tumor (PMID 15070698)
- [1-(2-cyano-3,12-dioxooleana-1,9-dien-28-oyl) imidazole co-treated with the compound] results in increased apoptotic process, in Blood, Tumor Cells, Cultured (PMID 15070698)
- 2-(4-morpholinyl)-8-phenyl-4H-1-benzopyran-4-one promotes the reaction [the compound promotes the reaction [Sorafenib results in increased apoptotic process]], in Myeloid Progenitor Cells, Cell Line, Tumor (PMID 16985072)
- 2-(4-morpholinyl)-8-phenyl-4H-1-benzopyran-4-one promotes the reaction [the compound results in increased apoptotic process], in Myeloid Progenitor Cells, Cell Line, Tumor (PMID 16985072)
- 2-(4-morpholinyl)-8-phenyl-4H-1-benzopyran-4-one promotes the reaction [Sorafenib promotes the reaction [the compound results in increased apoptotic process]], in Myeloid Progenitor Cells, Cell Line, Tumor (PMID 16985072)
- [3-(5-(4-(cyclopentyloxy)-2-hydroxybenzoyl)-2-((3-hydroxy-1,2-benzisoxazol-6-yl)methoxy)phenyl)propionic acid affects the susceptibility to the compound] which results in increased apoptotic process, in B-Lymphocytes, Cell Line, Tumor (PMID 37657595)
- 3-(5-(4-(cyclopentyloxy)-2-hydroxybenzoyl)-2-((3-hydroxy-1,2-benzisoxazol-6-yl)methoxy)phenyl)propionic acid promotes the reaction [the compound results in increased apoptotic process], in B-Lymphocytes, Cell Line, Tumor (PMID 37657595)
- Acetylcysteine inhibits the reaction [[the compound co-treated with Vorinostat] results in increased apoptotic process], in Lung, Cell Line, Tumor (PMID 15514602)
- Acetylcysteine inhibits the reaction [[the compound co-treated with Vorinostat] results in increased apoptotic process], in Hepatocytes, Cell Line, Tumor (PMID 17351739)
- Acetylcysteine inhibits the reaction [the compound promotes the reaction [romidepsin results in increased apoptotic process]], in Colon, Cell Line, Tumor (PMID 15173094)
- Acetylcysteine inhibits the reaction [the compound promotes the reaction [romidepsin results in increased apoptotic process]], in Stomach, Cell Line, Tumor (PMID 15173094)
- Acetylcysteine inhibits the reaction [[Vorinostat co-treated with the compound] results in increased apoptotic process], in B-Lymphocytes, Cell Line, Tumor (PMID 18005386)
- AKT1 protein inhibits the reaction [the compound promotes the reaction [Sorafenib results in increased apoptotic process]], in Myeloid Progenitor Cells, Cell Line, Tumor (PMID 16985072)
- AKT1 protein inhibits the reaction [the compound results in increased apoptotic process], in Liver, Cell Line, Tumor (PMID 18701494)
- AKT1 protein inhibits the reaction [Sorafenib promotes the reaction [the compound results in increased apoptotic process]], in Myeloid Progenitor Cells, Cell Line, Tumor (PMID 16985072)
- AKT1 protein inhibits the reaction [TNFSF10 protein promotes the reaction [the compound results in increased apoptotic process]], in Hepatocytes, Cell Line, Tumor (PMID 19261616)
- [alvocidib co-treated with the compound] results in increased apoptotic process, in K562 Cells (PMID 15039284)
- [alvocidib co-treated with the compound] results in increased apoptotic process, in Blood, Cell Line, Tumor (PMID 15039284)
- [alvocidib co-treated with the compound] results in increased apoptotic process, in U937 Cells (PMID 15039284)
- [alvocidib co-treated with the compound] results in increased apoptotic process, in HL-60 Cells (PMID 15039284)
- [alvocidib co-treated with the compound] results in increased apoptotic process, in Jurkat Cells (PMID 15039284)
- [alvocidib co-treated with the compound] results in increased apoptotic process, in B-Lymphocytes, Cell Line, Tumor (PMID 15039284)
- [alvocidib co-treated with the compound] results in increased apoptotic process, in T-Lymphocytes, Cell Line, Tumor (PMID 15039284)
- [Arsenic Trioxide co-treated with the compound] results in increased apoptotic process, in Myeloid Progenitor Cells, Cell Line, Tumor (PMID 17495969)
- Arsenic Trioxide promotes the reaction [the compound results in increased apoptotic process], in B-Lymphocytes, Cell Line, Tumor (PMID 18718063)
- Arsenic Trioxide promotes the reaction [the compound results in increased apoptotic process], in Bone Marrow, Myeloid Progenitor Cells, Cell Line, Tumor (PMID 21740082)
- Arsenic Trioxide promotes the reaction [the compound results in increased apoptotic process], in HL-60 Cells (PMID 17666343, 20471514)
- Ascorbic Acid inhibits the reaction [the compound promotes the reaction [TNFSF10 results in increased apoptotic process]], in Cell Line, Tumor (PMID 16397052)
- Ascorbic Acid inhibits the reaction [the compound results in increased apoptotic process], in Cell Line, Tumor (PMID 16397052)
- ATF3 mutant form inhibits the reaction [the compound results in increased apoptotic process], in Melanocytes, Cell Line, Tumor (PMID 20022965)
- [ATF4 mutant form results in decreased expression of ATF3 protein] inhibits the reaction [the compound results in increased apoptotic process], in Melanocytes, Cell Line, Tumor (PMID 20022965)
- [ATF4 mutant form results in decreased expression of ATF3 protein] inhibits the reaction [the compound results in increased apoptotic process], in Brain, Cell Line, Tumor (PMID 20022965)
- ATF4 protein promotes the reaction [the compound results in increased apoptotic process], in Melanocytes, Cell Line, Tumor (PMID 20022965)
- BAX mutant form inhibits the reaction [[Panobinostat co-treated with the compound] results in increased apoptotic process], in Neuroglia, Cell Line, Tumor (PMID 18445700)
- BCL2 inhibits the reaction [the compound results in increased apoptotic process], in Neurons, Cell Line, Tumor (PMID 20051518)
- BCL2L11 mutant form inhibits the reaction [the compound results in increased apoptotic process], in Cell Line, Tumor (PMID 18566236)
- BCL2L1 inhibits the reaction [the compound results in increased apoptotic process], in Neurons, Cell Line, Tumor (PMID 20051518)
- BCL2L1 mutant form promotes the reaction [the compound promotes the reaction [trichostatin A results in increased apoptotic process]], in Pancreas, Cell Line, Tumor (PMID 16904634)
- BCL2 protein inhibits the reaction [the compound promotes the reaction [TNFSF10 protein results in increased apoptotic process]], in Lung, Cell Line, Tumor (PMID 17620439)
- BCL2 protein inhibits the reaction [the compound results in increased apoptotic process], in Thyroid Gland, Cell Line, Tumor (PMID 17327374)
- BCL2 protein inhibits the reaction [TNFSF10 protein promotes the reaction [the compound results in increased apoptotic process]], in Thyroid Gland, Cell Line, Tumor (PMID 17327374)
- benzoylcarbonyl-valyl-aspartyl-valyl-alanyl-aspartyl-fluoromethyl ketone inhibits the reaction [the compound results in increased apoptotic process], in Plasma Cells, Cell Line, Tumor (PMID 18723477)
- BIK mutant form inhibits the reaction [the compound results in increased apoptotic process], in Cell Line, Tumor (PMID 18566236)
- BIRC3 mutant form inhibits the reaction [[BRCA1 mutant form results in increased susceptibility to the compound] which results in increased apoptotic process], in HeLa Cells (PMID 25522274)
- Boc-D-FMK inhibits the reaction [the compound promotes the reaction [Sorafenib results in increased apoptotic process]], in Myeloid Progenitor Cells, Cell Line, Tumor (PMID 16985072)
- Boc-D-FMK inhibits the reaction [Sorafenib promotes the reaction [the compound results in increased apoptotic process]], in Myeloid Progenitor Cells, Cell Line, Tumor (PMID 16985072)
- [the compound co-treated with Arsenic Trioxide] results in increased apoptotic process, in Blood, Cell Line, Tumor (PMID 24377552)
- [the compound co-treated with Cisplatin] results in increased apoptotic process, in Ovary, Epithelial Cells, Tumor Cells, Cultured (PMID 19636294)
- [the compound co-treated with Docetaxel] results in increased apoptotic process, in Pancreas, Cell Line, Tumor (PMID 14749476)
- [the compound co-treated with IFNA2 protein] results in increased apoptotic process, in Urinary Bladder (PMID 17172406)
- [the compound co-treated with Thiostrepton] results in increased apoptotic process, in Cell Line, Tumor (PMID 21365012)
- [the compound co-treated with TNFSF10 protein] results in increased apoptotic process, in B-Lymphocytes (PMID 15343345)
- [the compound co-treated with TNFSF10 protein] results in increased apoptotic process, in Plasma Cells, Cell Line, Tumor (PMID 19922463)
- [the compound co-treated with TNFSF10 protein] results in increased apoptotic process, in Kidney, Cell Line, Tumor (PMID 20442297)
- [the compound co-treated with TNFSF10 protein] results in increased apoptotic process (PMID 20442297)
- [the compound co-treated with Vorinostat] results in increased apoptotic process, in B-Lymphocytes, Cell Line, Tumor (PMID 18005386)
- [the compound co-treated with Vorinostat] results in increased apoptotic process, in Jurkat Cells (PMID 19282831)
- [the compound co-treated with Vorinostat] results in increased apoptotic process, in Myeloid Cells, Cell Line, Tumor (PMID 18641367)
- [[the compound co-treated with Vorinostat] results in increased expression of PMAIP1 protein] which results in increased apoptotic process, in Fibroblasts, Cells, Cultured (PMID 18641367)
- the compound inhibits the reaction [Arsenic Trioxide results in increased apoptotic process], in Bone Marrow, Myeloid Cells, Cell Line, Tumor (PMID 19457607)
- the compound inhibits the reaction [BAX mutant form inhibits the reaction [TNFSF10 protein results in increased apoptotic process]], in HCT116 Cells (PMID 12902978)
- the compound inhibits the reaction [Docetaxel results in increased apoptotic process], in Pancreas, Cell Line, Tumor (PMID 14749476)
- the compound inhibits the reaction [Docetaxel results in increased apoptotic process], in Prostate, Cell Line, Tumor (PMID 16928825)
- the compound promotes the reaction [1-(2-cyano-3,12-dioxooleana-1,9-dien-28-oyl) imidazole results in increased apoptotic process], in Blood, Cell Line, Tumor (PMID 15070698)
- the compound promotes the reaction [3-(5-(4-(cyclopentyloxy)-2-hydroxybenzoyl)-2-((3-hydroxy-1,2-benzisoxazol-6-yl)methoxy)phenyl)propionic acid results in increased apoptotic process], in B-Lymphocytes, Cell Line, Tumor (PMID 37657595)
- the compound promotes the reaction [abexinostat results in increased apoptotic process], in Lymphocytes, Cell Line, Tumor (PMID 19417023)
- the compound promotes the reaction [abexinostat results in increased apoptotic process], in Lymphocytes, Tumor Cells, Cultured (PMID 19417023)
- the compound promotes the reaction [Arsenic Trioxide results in increased apoptotic process], in B-Lymphocytes, Cell Line, Tumor (PMID 18718063)
- the compound promotes the reaction [Arsenic Trioxide results in increased apoptotic process], in HL-60 Cells (PMID 17666343, 20471514)
- the compound promotes the reaction [belinostat results in increased apoptotic process], in B-Lymphocytes, Tumor Cells, Cultured (PMID 18223231)
- the compound promotes the reaction [belinostat results in increased apoptotic process], in B-Lymphocytes, Cell Line, Tumor (PMID 18223231)
- the compound promotes the reaction [Brefeldin A results in increased apoptotic process], in Plasma Cells, Cell Line, Tumor (PMID 18723477)
- the compound promotes the reaction [capillarisin results in increased apoptotic process], in B-Lymphocytes, Cell Line, Tumor (PMID 24333736)
- the compound promotes the reaction [carboxycinnamic acid bishydroxamide results in increased apoptotic process], in Colon, Cell Line, Tumor (PMID 15173094)
- the compound promotes the reaction [carboxycinnamic acid bishydroxamide results in increased apoptotic process], in Stomach, Cell Line, Tumor (PMID 15173094)
- the compound promotes the reaction [Curcumin results in increased apoptotic process], in Plasma Cells, Cell Line, Tumor (PMID 19383353)
- the compound promotes the reaction [Docetaxel results in increased apoptotic process], in Pancreas (PMID 14749476)
- the compound promotes the reaction [Doxorubicin results in increased apoptotic process], in Retina, Cell Line, Tumor (PMID 17898295)
- the compound promotes the reaction [Lapatinib results in increased apoptotic process], in Breast, Cell Line, Tumor (PMID 20701607)
- the compound promotes the reaction [N,N-dimethylsphingosine results in increased apoptotic process], in K562 Cells (PMID 21195056)
- the compound promotes the reaction [ricolinostat results in increased apoptotic process], in Blood, Cell Line, Tumor (PMID 22262760)
- the compound promotes the reaction [romidepsin results in increased apoptotic process], in Colon, Cell Line, Tumor (PMID 15173094)
- the compound promotes the reaction [romidepsin results in increased apoptotic process], in Stomach, Cell Line, Tumor (PMID 15173094)
- the compound promotes the reaction [romidepsin results in increased apoptotic process], in B-Lymphocytes, Tumor Cells, Cultured (PMID 18223231)
- the compound promotes the reaction [romidepsin results in increased apoptotic process], in B-Lymphocytes, Cell Line, Tumor (PMID 18223231)
- the compound promotes the reaction [Sorafenib results in increased apoptotic process], in Myeloid Progenitor Cells, Cell Line, Tumor (PMID 16985072)
- the compound promotes the reaction [Sorafenib results in increased apoptotic process], in Lung, Cell Line, Tumor (PMID 16985072)
- the compound promotes the reaction [Sorafenib results in increased apoptotic process], in Jurkat Cells (PMID 16985072)
- the compound promotes the reaction [Sorafenib results in increased apoptotic process], in Neuroglia, Cell Line, Tumor (PMID 16985072)
- the compound promotes the reaction [Sorafenib results in increased apoptotic process], in Kidney, Cell Line, Tumor (PMID 16985072)
- the compound promotes the reaction [Sorafenib results in increased apoptotic process], in Breast, Cell Line, Tumor (PMID 16985072)
- the compound promotes the reaction [tanespimycin results in increased apoptotic process], in Plasma Cells, Cell Line, Tumor (PMID 16923571)
- the compound promotes the reaction [TNFSF10 protein results in increased apoptotic process], in HCT116 Cells (PMID 12902978)
- the compound promotes the reaction [TNFSF10 protein results in increased apoptotic process], in Lung, Cell Line, Tumor (PMID 17620439)

Compound: Bortezomib (MeSH D000069286)
